Enzyme: exo-chitodextrinase (reducing end)
EC 3.2.1.231
Also called: reducing-end GlcNAc-releasing chitin oligosaccharide hydrolase; MoChia1

Reactions in KEGG:
Chitin + H2O <=> N-Acetyl-D-glucosamine + Chitin (R01206)

Orthologs:
exo-chitodextrinase (reducing end) (CHA1, K29107)
